EC 3.5.5.2: ricinine nitrilase

Class: Hydrolases (EC 3.-.-.-) > Acting on carbon-nitrogen bonds, other than peptide bonds (EC 3.5.-.-) > In nitriles (EC 3.5.5.-)
Reaction catalysed:
- ricinine + 2 H2O = 4-methoxy-1-methyl-2-oxo-1,2-dihydropyridine-3-carboxylate + NH4(+)
Rhea reactions: ricinine + 2 H2O = 4-methoxy-1-methyl-2-oxo-1,2-dihydropyridine-3-carboxylate + NH4(+) (RHEA:22704)
